OptFlux repository model iAK692: Ornithine exchange
Organism: an organism that the file does not name
2 reactions.

reaction | equation | compartment | EC | gene rule | PMID
Ornithine transport via diffusion (extracellular to periplasm) | L-ornithine [cytosol] <=> L-ornithine [extra_organism] | several | - | - | - Closed in the default model.
Boundary reactions, extra_organism, closed by default: L-ornithine.